Reaction: erythritol (MNXM1371602) + NADP(+) (MNXM5) = H(+) (MNXM1) + D-erythrulose (MNXM3572) + NADPH (MNXM738702)
Mass and charge balanced.
Compounds:
- erythritol (MNXM1371602; chebi:17113), C4H10O4, charge 0, SMILES OC[C@@H](O)[C@@H](O)CO
- NADP(+) (MNXM5; chebi:58349), C21H25N7O17P3, charge -3, SMILES NC(=O)C1=CC=C[N+]([C@@H]2O[C@H](COP(=O)([O-])OP(=O)([O-])OC[C@H]3O[C@@H](N4C=NC5=C4N=CN=C5N)[C@H](OP(=O)([O-])[O-])[C@@H]3O)[C@@H](O)[C@H]2O)=C1
- H(+) (MNXM1; mnx:PROTON), H, charge 1, SMILES [H+]
- D-erythrulose (MNXM3572; chebi:16023), C4H8O4, charge 0, SMILES O=C(CO)[C@H](O)CO
- NADPH (MNXM738702; chebi:57783), C21H26N7O17P3, charge -4, SMILES NC(=O)C1=CN([C@@H]2O[C@H](COP(=O)([O-])OP(=O)([O-])OC[C@H]3O[C@@H](N4C=NC5=C4N=CN=C5N)[C@H](OP(=O)([O-])[O-])[C@@H]3O)[C@@H](O)[C@H]2O)C=CC1

The same reaction in each source database:
- ModelSEED: NADP + Phycite = NADPH + H+ + D-Erythrulose

Names: Erythritol:NADP+ oxidoreductase; erythrulose reductase
EC numbers: 1.1.1.162 (erythrulose reductase)
Source identifiers: ModelSEED rxn01755
MetaNetX MNXR134315
